Mir695 (MGI:MGI:3629632)
Organism: Mus musculus
Type: Gene Ontology causal activity model

Annotated activities:
- Mir695 acts causally upstream of or within cellular response to mechanical stimulus [PMID 25959411]
- Mir695 acts causally upstream of or within cellular response to tumor necrosis factor [PMID 24349514]